EC 2.7.8.31: undecaprenyl-phosphate glucose phosphotransferase (BRENDA)
MetaCyc pathways: acetan biosynthesis; colanic acid (Escherichia coli K12) biosynthesis; xanthan biosynthesis

Protein:
- Xanthomonas campestris, Caulobacter vibrioides, Caulobacter vibrioides CB15, Escherichia coli, Xanthomonas campestris pv. campestris, Xanthomonas campestris pv. campestris B100, Xanthomonas oryzae pv. oryzicola [Ielpi 1993, Pollock 1994, Patel 2012, Schatschneider 2013, Zhang 2013]
- pv. campestris; Xanthomonas campestris [Katzen 1998]
- pv. citri; Xanthomonas axonopodis [Dunger 2007]
- pv. oryzae; Xanthomonas oryzae [Kim 2008]
- gumD (Q56813) (pv. campestris); Xanthomonas campestris [Chou 1997]
- Q6UTG5; Xanthomonas phaseoli pv. manihotis [Kemp 2004]

Natural substrates and products:
- UDP-glucose + ditrans,octacis-undecaprenyl phosphate -> UMP + alpha-D-glucopyranosyl-diphospho-ditrans,octacis-undecaprenol (GumD is involved in biosynthesis of the pentasaccharide repeating unit of xanthan. It is suggested that the wild-type Xanthomonas oryzae-produced xanthan is assembled by the sequential addition of UDP-glucose, UDP-glucose, GDP-mannose, UDPglucuronic acid, and GDP-mannose onto a polyprenol phosphate carrier, by the glycosyltransferase homologues encoded by the gumD, gumM, gumH, gumK, and gumI genes, respectively); Xanthomonas oryzae [Kim 2008]
- UDP-glucose + ditrans,octacis-undecaprenyl phosphate -> UMP + alpha-D-glucopyranosyl-diphospho-ditrans,octacis-undecaprenol (the enzyme is involved in biosynthesis of xanthan); Xanthomonas campestris [Ielpi 1993, Pollock 1994, Katzen 1998]

Substrates and products:
- the enzyme catalyzes the initial step of the xanthan biosynthesis that transfers a glucose-phosphate residue from UDP-glucose to an isoprenoid lipid carrier; Xanthomonas campestris pv. campestris, Xanthomonas campestris pv. campestris B100 [Schatschneider 2013]
- UDP-alpha-D-galactose + undecaprenyl phosphate -> UMP + alpha-D-galactosyl-diphosphoundecaprenol; Escherichia coli, Caulobacter vibrioides, Caulobacter vibrioides CB15 [Patel 2012]
- UDP-alpha-D-glucose + undecaprenyl phosphate -> UMP + alpha-D-glucosyl-diphosphoundecaprenol (UDP-alpha-D-glucose is the preferred substrate); Escherichia coli, Caulobacter vibrioides, Caulobacter vibrioides CB15 [Patel 2012]
- UDP-glucose + ditrans,octacis-undecaprenyl phosphate -> UMP + alpha-D-glucopyranosyl-diphospho-ditrans,octacis-undecaprenol (EDTA-treated Xanthomonas campestris cells are used as both enzyme preparation and lipid-P acceptor, and UDP-Glc, GDP-Man, and UDP-glucuronic acid are used as sugar donors. A linear pentasaccharide unit is assembled on a polyprenol-P lipid carrier by the sequential addition of glucose-1-P, glucose, mannose, glucuronic acid, and mannose); Xanthomonas campestris [Ielpi 1993]
- UDP-glucose + ditrans,octacis-undecaprenyl phosphate -> UMP + alpha-D-glucopyranosyl-diphospho-ditrans,octacis-undecaprenol (the C-terminal domain of the gumD gene product is sufficient for its glucosyl-1-phosphate transferase activity); Xanthomonas campestris [Katzen 1998]

Function:
- malfunction (a gumD mutant, isolated from Xc17 by gene replacement possesses altered pigment xanthomonadin profiles and exhibits reduced virulence in causing black rot in broccoli); Xanthomonas campestris [Chou 1997]
- malfunction (extracellular polysaccharide-defective mutants of Xanthomonas axonopodis pv. manihotis are created by targeted disruption of the gumD gene); Xanthomonas phaseoli pv. manihotis [Kemp 2004]
- malfunction (from the biochemical analysis of a defined set of Xanthomonas campestris gum mutants, experimental data are reported for assigning functions to the products of the gum genes. Inactivation of gumD completely abolishes in vitro polymer formation. The gumD- mutant is the unique mutant strain, generated in a wild-type background, that shows no released labeled oligosaccharides when permeabilized cells are labeled with UDP-[14C]glucose. Cells labeled with UDP-[14C]glucuronic acid or GDP-[14C]mannose show similar results. The C-terminal portion of GumD is cloned into broad-host-range vector pRK404, producing plasmid pCD2. This plasmid complements the xanthan defect in the XcD strain, rendering mucoid colonies); Xanthomonas campestris [Katzen 1998]
- malfunction (significantly attenuated production of xanthan in knock-out mutant strain SJ1017); Xanthomonas oryzae [Kim 2008]
- malfunction (the gumD deletion mutant exhibits reduced biofilm and extracellular polysaccharides production and attenuated virulence on rice); Xanthomonas oryzae pv. oryzicola [Zhang 2013]
- malfunction (the gumD deletion mutant is negative in xanthan production, grows well, but its colonies are smaller and non-mucoid); Xanthomonas campestris pv. campestris [Schatschneider 2013]
- malfunction (xanthan-deficient mutants of Xanthomonas axonopodis pv. citri, the bacterium responsible for citrus canker, are generated by deletion and marker exchange of the region encoding the carboxy-terminal end of the first glycosyltransferase, GumD. Mutants of gumD do not produce xanthan and remain pathogenic in citrus plants to the same extent as wild-type bacteria. The kinetics of appearance of initial symptoms, areas of plant material affected, and growth of bacteria inside plant tissue throughout the disease process are similar for both wild-type and mutant inoculations. Exopolysaccharide deffciency does not impair the ability of the bacteria to induce hypersensitive response on non-host plants. Apart from variations in phenotypic aspects, no differences in growth or survival under diVerent stress conditions are observed between the xanthan-deficient mutant and wild-type bacteria. gumD mutants display impaired survival under oxidative stress during stationary phase as well as impaired epiphytic survival on citrus leaves); Xanthomonas axonopodis [Dunger 2007]
- metabolism (the GumD protein catalyses the first step of xanthan production and is responsible for the addition of the first glucose molecule to the isoprenoid acceptor molecule); Xanthomonas phaseoli pv. manihotis [Kemp 2004]
- physiological function (GumH is involved in biosynthesis of the pentasaccharide repeating unit of xanthan); Xanthomonas oryzae [Kim 2008]
- physiological function (Xanthomonas axonopodis pv. manihotis gumD gene is essential for extracellular polysaccharide production and pathogenicity and enhances epiphytic survival on cassava (Manihot esculenta)); Xanthomonas phaseoli pv. manihotis [Kemp 2004]
- physiological function (gumD-dependent extracellular polysaccharides contribute to biofilm formation); Xanthomonas oryzae pv. oryzicola [Zhang 2013]
- physiological function (the enzyme is involved in biosynthesis of the exopolysaccharide xanthan); Xanthomonas campestris [Katzen 1998]
- physiological function (the enzyme is involved in biosynthesis of xanthan); Xanthomonas campestris [Ielpi 1993]

Expression:
- up-regulated (mutation of rpfG leads to up-regulation of glycosyltransferase gene gumD); Xanthomonas oryzae pv. oryzicola [Zhang 2013]

Molecular weight:
- 54300 Da (calculated from amino acid sequence); Xanthomonas phaseoli pv. manihotis [Kemp 2004]

Cloning:
- a recombinant plasmid carrying the gumD gene of Xanthomonas campestris restored polysaccharide synthesis to bacitracin-resistant exopolysaccharide-negative mutants of Xanthomonas campestris and Sphingomonas strains; Xanthomonas campestris [Pollock 1994]
- expressed in Escherichia coli C43(DE3) cells; Escherichia coli, Caulobacter vibrioides [Patel 2012]
- the C-terminal portion of GumD is cloned into broad-host-range vector pRK404, producing plasmid pCD2. The C-terminal domain of the gumD gene product is sufficient for its glucosyl-1-phosphate transferase activity; Xanthomonas campestris [Katzen 1998]

Application:
- synthesis (the enzyme is involved in biosynthesis of xanthan, an industrially important exopolysaccharide); Xanthomonas campestris [Katzen 1998]

Names used:
- gumD; Xanthomonas campestris, Xanthomonas oryzae, Xanthomonas phaseoli pv. manihotis, Xanthomonas campestris pv. campestris, Xanthomonas oryzae pv. oryzicola [Chou 1997, Kim 2008, Pollock 1994, Kemp 2004, Schatschneider 2013, Zhang 2013]
- PssY; Caulobacter vibrioides [Patel 2012]
- WcaJ; Escherichia coli [Patel 2012]

References:
[Dunger 2007] Dunger, G.; Relling, V.M.; Tondo, M.L.; Barreras, M.; Ielpi, L.; Orellano, E.G.; Ottado, J. Xanthan is not essential for pathogenicity in citrus canker but contributes to Xanthomonas epiphytic survival (2007), Arch. Microbiol., 188, 127-135.
[Chou 1997] Chou, F.L.; Chou, H.C.; Lin, Y.S.; Yang, B.Y.; Lin, N.T.; Weng, S.F.; Tseng, Y.H. The Xanthomonas campestris gumD gene required for synthesis of xanthan gum is involved in normal pigmentation and virulence in causing black rot (1997), Biochem. Biophys. Res. Commun., 233, 265-269.
[Kim 2008] Kim, S.Y.; Kim, J.G.; Lee, B.M.; Cho, J.Y. Mutational analysis of the gum gene cluster required for xanthan biosynthesis in Xanthomonas oryzae pv oryzae (2008), Biotechnol. Lett., 31, 265-270.
[Ielpi 1993] Ielpi, L.; Couso, R.O.; Dankert, M.A. Sequential assembly and polymerization of the polyprenol-linked pentasaccharide repeating unit of the xanthan polysaccharide in Xanthomonas campestris (1993), J. Bacteriol., 175, 2490-2500.
[Pollock 1994] Pollock, T.J.; Thorne, L.; Yamazaki, M.; Mikolajczak, M.J.; Armentrout, R.W. Mechanism of bacitracin resistance in gram-negative bacteria that synthesize exopolysaccharides (1994), J. Bacteriol., 176, 6229-6237.
[Katzen 1998] Katzen, F.; Ferreiro, D.U.; Oddo, C.G.; Ielmini, M.V.; Becker, A.; Pühler, A.; Ielpi, L. Xanthomonas campestris pv. campestris gum mutants: effects on xanthan biosynthesis and plant virulence (1998), J. Bacteriol., 180, 1607-1617.
[Kemp 2004] Kemp, B.P.; Horne, J.; Bryant, A.; Cooper, R.M. Xanthomonas axonopodis pv. manihotis gumD gene is essential for EPS production and pathogenicity and enhances epiphytic survival on cassava (Manihot esculenta) (2004), Physiol. Mol. Plant Pathol., 64, 209-218.
[Patel 2012] Patel, K.; Toh, E.; Fernandez, X.; Hanuszkiewicz, A.; Hardy, G.; Brun, Y.; Bernards, M.; Valvano, M. Functional characterization of UDP-Glucose: Undecaprenyl-phosphate glucose-1-phosphate transferases of Escherichia coli and Caulobacter crescentus (2012), J. Bacteriol., 194, 2646-2657.
[Schatschneider 2013] Schatschneider, S.; Persicke, M.; Watt, S.A.; Hublik, G.; Puehler, A.; Niehaus, K.; Vorhoelter, F.J. Establishment, in silico analysis, and experimental verification of a large-scale metabolic network of the xanthan producing Xanthomonas campestris pv. campestris strain B100 (2013), J. Biotechnol., 167, 123-134.
[Zhang 2013] Zhang, Y.; Wei, C.; Jiang, W.; Wang, L.; Li, C.; Wang, Y.; Dow, J.M.; Sun, W. The HD-GYP domain protein RpfG of Xanthomonas oryzae pv. oryzicola regulates synthesis of extracellular polysaccharides that contribute to biofilm formation and virulence on rice (2013), PLoS ONE, 8, e59428.